Automatic matches of the figure's words to Homo sapiens gene names (unchecked): SMAD2, SMAD3, TMEM158, CTNNB1, TF, TMEM14A, TMEM97, TMEM88, CDH1, NPC1, LDLR, PGRMC1

Caption: (A) TMEM97 promotes cellular proliferation through activation of AKT; the purple star next to AKT indicates the pathway TMEM97 is involved; the other pathways can largely be ignored; EMT, epithelial–mesenchymal transition [67]. (B) The internalisation of LDL is mediated by a trimeric complex formed by TMEM97 (σ2R), progesterone receptor membrane component 1 (PGRMC1), and low-density lipoprotein receptor (LDLR). Additionally, TMEM97 is a Niemann-Pick C1 (NPC1) binding protein that regulates cholesterol trafficking out of lysosomes; LDL cholesterol molecules are shown by green spheres. Reproduced with permission CreativeCommons. Available online: http://creativecommons.org/licenses/by/4.0/ (accessed on 23 November 2025) [68]
Paper: Exploring the Role of Transcriptomics, Proteomics, and Machine Learning in HPV Infection and Cardiovascular Disease. Lisa Lazzari, et al. Biomedicines. 2025 Dec;13(12). PMC12730373, F1
Pathway figure: TMEM97 promotes cellular proliferation through activation of AKT; the purple star next to AKT indicates the pathway TMEM97 is involved; the other pathways can largely be ignored; EMT, epithelial–mesenchymal transition [67]
